Reaction: 5-nitroanthranilate aminohydrolase
KEGG reaction R09661

## Equation
5-Nitroanthranilate + H2O <=> 5-Nitrosalicylate + Ammonia

## Compounds
  H2O (C00001, H2O)
  Ammonia (C00014, NH3)
  5-Nitroanthranilate (C19788, C7H6N2O4)
  5-Nitrosalicylate (C19789, C7H5NO5)

## Substrate-product pairs
  5-Nitroanthranilate / 5-Nitrosalicylate (RC02598)

## Enzymes
  5-nitroanthranilic acid aminohydrolase (EC 3.5.99.8)

## Cross-references
  RHEA: 28169
